Published model iJS747: Carbohydrates and related molecules
Organism: Geobacter sulfurreducens PCA
1 reaction and 1 gene.
The model file names no subsystems; reactions are grouped by the subsystem or pathway that their identifiers have in BiGG, VMH, KEGG or MetaCyc, so a group may be only a fragment of its pathway.

1. glucose 1-dehydrogenase (NAD) (G1Dx), EC 1.1.1.118, 1.1.1.121
   glc-D + nad → g15lac + h + nadh  (cytoplasm)
   Genes: GSU0696